9-deoxy-delta-9-prostaglandin D2
Rattus norvegicus, Comparative Toxicogenomics Database, MeSH C037112

9-deoxy-delta-9-prostaglandin D2 results in increased expression of protein:
- Gclc, Gclm (PMID 18332871)
- Gsta2 (PMID 15150131)

9-deoxy-delta-9-prostaglandin D2 results in increased expression of mRNA:
- Gclc, Gclm (PMID 18332871)

Interactions in context:
- [delta(12)-prostaglandin J(2) co-treated with 9-deoxy-delta-9-prostaglandin D2 co-treated with 15-deoxy-delta(12,14)-prostaglandin J2] results in increased cleavage of CASP3 protein (PMID 23973622)
- [9-deoxy-delta-9-prostaglandin D2 co-treated with Alitretinoin] results in increased activity of CEBPB protein (PMID 15150131)
- 9-deoxy-delta-9-prostaglandin D2 promotes the reaction [arsenite results in increased expression of CRYAB mRNA] (PMID 9066782)
- 9-deoxy-delta-9-prostaglandin D2 promotes the reaction [arsenite results in increased expression of CRYAB protein] (PMID 9066782)
- [9-deoxy-delta-9-prostaglandin D2 co-treated with Alitretinoin] promotes the reaction [[PPARG protein binds to RXRA protein] which binds to GSTA2 promoter] (PMID 15150131)
- [9-deoxy-delta-9-prostaglandin D2 co-treated with Alitretinoin] results in increased expression of GSTA2 mRNA (PMID 15150131)
- [9-deoxy-delta-9-prostaglandin D2 co-treated with Alitretinoin] results in increased expression of GSTA2 protein (PMID 15150131)
- [9-deoxy-delta-9-prostaglandin D2 co-treated with Alitretinoin] results in increased activity of NFE2L2 protein (PMID 15150131)
- [delta(12)-prostaglandin J(2) co-treated with 9-deoxy-delta-9-prostaglandin D2 co-treated with 15-deoxy-delta(12,14)-prostaglandin J2] results in increased cleavage of PARP1 protein (PMID 23973622)
- 9-deoxy-delta-9-prostaglandin D2 promotes the reaction [PPARG protein alternative form results in decreased activity of SLC2A4 promoter] (PMID 12777391)

Effects on cell and tissue processes:
- [delta(12)-prostaglandin J(2) co-treated with 9-deoxy-delta-9-prostaglandin D2 co-treated with 15-deoxy-delta(12,14)-prostaglandin J2] results in increased apoptotic process, in Neurons (PMID 23973622)
- 9-deoxy-delta-9-prostaglandin D2 results in increased cell death, in Neurons (PMID 23973622)
- 2-chloro-5-nitrobenzanilide inhibits the reaction [9-deoxy-delta-9-prostaglandin D2 inhibits the reaction [Nicotine results in increased cell population proliferation]], in Pulmonary Alveoli (PMID 17215434)
- 9-deoxy-delta-9-prostaglandin D2 inhibits the reaction [Nicotine results in increased cell population proliferation], in Pulmonary Alveoli (PMID 17215434)
- [delta(12)-prostaglandin J(2) co-treated with 9-deoxy-delta-9-prostaglandin D2 co-treated with 15-deoxy-delta(12,14)-prostaglandin J2] results in increased protein ubiquitination, in Neurons (PMID 23973622)
